MNXR203683: reaction in the MetaNetX namespace

Reaction: reduced [NADPH--hemoprotein reductase] + progesterone + O2 = oxidized [NADPH--hemoprotein reductase] + 15alpha-hydroxyprogesterone + H2O
Not balanced or not checked.
Compounds:
- reduced [NADPH--hemoprotein reductase] (MNXM1090405; rheaG:11964)
- progesterone (MNXM730474; chebi:17026), C21H30O2, charge 0, SMILES CC(=O)[C@H]1CC[C@H]2[C@@H]3CCC4=CC(=O)CC[C@]4(C)[C@H]3CC[C@]12C
- O2 (MNXM735438; chebi:15379), O2, charge 0, SMILES O=O
- oxidized [NADPH--hemoprotein reductase] (MNXM1090406; rheaG:11965)
- 15alpha-hydroxyprogesterone (MNXM1369638; chebi:79866), C21H30O3, charge 0, SMILES CC(=O)[C@H]1C[C@H](O)[C@H]2[C@@H]3CCC4=CC(=O)CC[C@]4(C)[C@H]3CC[C@@]21C
- H2O (WATER; mnx:WATER), H2O, charge 0, SMILES [H]O[H]

The same reaction in each source database:
- Rhea 83163: progesterone + reduced [NADPH--hemoprotein reductase] + O2 = 15alpha-hydroxyprogesterone + oxidized [NADPH--hemoprotein reductase] + H2O + H(+)
